# 2,2-Dimethyl-3-(4-methoxyphenyl)-4-ethyl-7-hydroxy-2H-1-benzopyran-8-methanol diacetate
KEGG compound C15161

Properties
Formula: C25H28O6
Exact mass: 424.1886
Mol weight: 424.4862

Cross-references
PubChem: 17396158
ChEBI: 79679
NIKKAJI: J2.793.205C
